Organism: Homo sapiens
Source: DisGeNet, disease

Members (10):
- CAT, EDN1, IL4, IL6, LTF, MBL2, MMP9, PTGS2, SOD2, TNF

Category: Premature Birth